Ribosomal RNA large subunit methyltransferase M (gene RLMM, UniProt A1AEZ3, HMDBP12080); also called 23S rRNA (cytidine2498-2'-O)-methyltransferase, 23S rRNA 2'-O-ribose methyltransferase RlmM

Organism: Escherichia coli APEC O1
EC: 2.1.1.186
Specific function: Catalyzes the 2'-O-methylation at nucleotide C2498 in 23S rRNA.
Domains: FtsJ (PF01728), RlmM_FDX (PF18125)

Associated metabolites:
2'-O-Methylcytidine

Gene Ontology:
Biological process: methylation; rRNA processing
Cellular component: cytoplasm
Molecular function: S-adenosylmethionine-dependent methyltransferase activity

References:
PMID 17293413